MNXR164536: reaction in the MetaNetX namespace

Reaction: H(+) + vomilenine + NADPH = NADP(+) + (20alphaS)-19,20--dihydrovomilenine
Mass and charge balanced.
EC numbers: 1.3.1.M19

The same reaction in each source database:
- MetaCyc RXN-19993: (20alphaS)-19,20--dihydrovomilenine + NADP+ <= vomilenine + NADPH + H+
